Pathway figure: Summary of the PKCG calcium-signaling pathway
Paper: Calcium Signaling, PKC Gamma, IP3R1 and CAR8 Link Spinocerebellar Ataxias and Purkinje Cell Dendritic Development. Etsuko Shimobayashi, et al. Curr Neuropharmacol. 2018 Feb;16(2):151-159. PMC5883377, Fig. (1A)

Caption: Summary of the PKCγ calcium-signaling pathway. Ligand binding to the mGluR1 receptor is followed by PLC-mediated hydrolysis of PIP2 into the second messenger IP3 and DAG. Binding of IP3 to the IP3R1 and induces Ca2+ release from the endoplasmic reticulum to the cytoplasm. This step is controlled by CAR8 which can inhibit binding of IP3 to the IP3R1. Simultaneous binding of Ca2+ to the C2 domain and of DAG to the C1 domain induce translocation of PKCγ to the plasma membrane. There, the pseudosubstrate is released from the kinase domain, allowing phosphorylation of downstream target proteins. PKC exerts an inhibitory effect on TRPC3 channel activity directly through phosphorylation or indirectly. A rise of the intracellular calcium concentration can also be mediated by the voltage-gated Ca2+-channel Cav2.1 or TRPC3. Conversely, PMCA2 can efficiently remove Ca2+ from the cytoplasm.
